Glycerolipid Metabolism in Shigella sonnei Ss046
Subsystem of iSSON_1240, a genome-scale metabolic model of Shigella sonnei Ss046. It holds 1 reaction and 3 genes.

- Glycerol -> 3-Hydroxypropanal + H2O in the cytosol. Glycerol dehydratase (EC 4.2.1.30), encoded by pduD and pduC and pduE. Rhea 19765, 19768; KEGG R01047; MetaNetX MNXR100324.